Automatic matches of the figure's words to Homo sapiens gene names (unchecked): TOP1, MT-RNR1, RNR1

Caption: Limiting supply of dNTPs leads to lethal R-loop-mediated replicative stress and DNA damage in the absence of RNases H1 and H2, and to catastrophic Top1-mediated DNA damage in the presence of a high load of unrepaired single genomic rNMPs. a Wild-type budding yeast cell. In unperturbed S-phase, the cytoplasmic Rnr1-containing-RNR complexes, which are hetero-tetramers comprised of two Rnr1 subunits (small, dark-green ovals) and one subunit each of Rnr2 (small, grey sphere) and Rnr4 (small, yellow sphere), provide dNTPs (blue dots) for the duplication and repair of nuclear DNA. The total cellular concentrations of rNTPs (pink dots) are several-fold higher than those of dNTPs. A replication fork is represented in the nucleus. Pol ε (labelled ε and colored in purple) continuously synthesizes the leading strand (one horizontal, blue arrow). Pol δ (labelled δ and colored in brown) discontinuously synthesizes Okazaki fragments, which form the lagging strand (three horizontal, blue arrows). Pol α, which initiates the synthesis of leading strand and Okazaki fragments, is omitted for clarity. Parental/template DNA strands for replication are represented by black horizontal lines. Pol ε and Pol δ incorporate rNMPs (small, pink dashes) in nascent DNA strands at low frequency. Pol ε naturally has ∼ 3-fold lower discrimination against the utilization of rNTPs than Pol δ. RNase H2 (labelled H2), which is a hetero-trimeric enzymatic complex (three spheres colored pale-yellow, light-green and red), incises at the 5′-end of the rNMP, thereby initiating error-free removal of the rNMP by the cellular RER pathway. The replicative helicase complex CMG (Cdc45-MCM-GINS; large, redcrimson oval) unwinds the double-stranded DNA duplex ahead of the replication fork. The RNA (pink line) extruding from the RNA polymerase (large, dark-blue oval) could hybridize with the transcribed strand (bottom, black line), thereby forming a tripartite R-loop structure, which is comprised of an RNA/DNA hybrid and an unpaired non-transcribed strand (top, black line). The RNA moiety of the RNA/DNA hybrid could be cleaved by RNase H1 (purple sphere labelled H1) or RNase H2. The colors of the nascent DNA strands and the nascent RNA match the colors of their corresponding building blocks; i.e. blue for deoxyribonucleoside-monophosphate and pink for rNMP, respectively. The directions of replication and transcription are represented by small, horizontal, black arrows. The nucleus and cytoplasm are not drawn to scale. b Budding yeast cell depleted of Rnr1 and lacking RNases H1 and H2. In S-phase in absence of Rnr1, Rnr3 is modestly expressed, due to mild activation of the Mec1-Rad53-Dun1-dependent-S-phase checkpoint. The cytoplasmic Rnr3-containing-RNR complexes, which are hetero-tetramers comprised of two Rnr3 subunits (brown ovals) and one subunit each of Rnr2 and Rnr4, provide the cell with ∼ 3-fold lower dNTP concentrations, as compared to Rnr1-containing-RNR complexes in panel a. This significantly slows down the replication fork and concomitantly increases (by ∼ 5-fold) the incorporation of rNMPs by replicative Pols in newly synthesized DNA. Pol ε would frequently hand over to Pol δ at the nascent leading strand (labelled ε/δ), because of acute replicative stress. DNA repair could also be compromised by low dNTP pools. As RNase H2 is absent, rNMPs accumulate in the newly synthesized DNA, particularly the leading strand, and Top1 (orange sphere) incises at the 3′-end of some embedded rNMPs. Top1-mediated cleavages would lead to DNA mutagenesis and/or genome instability. The absence of RNases H1 and H2 would lead to a persistent R-loop. This could block the advancement of the replication fork (red, lightning signal), thereby triggering irreversible fork collapse and breakage, and ultimately leading to cell lethality. Note that RNA-polymerase-associated-R-loops can be co-directional or head-on with respect to the direction of the replication fork, and head-on collisions are likely to be more deleterious than co-directional collisions. Other details are as in panel a. c Budding yeast cell that bears an rNTP-permissive form of Pol ε, lacks RNase H2, and is also depleted of Rnr1. In S-phase in absence of Rnr1, the rNTP-permissive form of Pol ε, which is encoded by pol2-M644G allele (labelled ε*), excessively incorporates rNMPs in nascent leading strand. Processing of rNMPs by Top1 in absence of RNase H2, in the nascent leading strand, would induce single-strand breaks or DSBs. Repair of these DNA lesions (e.g. of DSBs by Rad51/Rad52-dependent-homologous recombination) might be compromised, ultimately leading to severe growth defects. Pol ε* would frequently hand over to Pol δ at the nascent leading strand (labelled ε*/δ). Other details are as in panels a and b. d Budding yeast cell that bears an rNTP-permissive form of Pol δ, lacks RNase H2, and is also depleted of Rnr1. In S-phase in absence of Rnr1, the rNTP-permissive form of Pol δ, which is encoded by pol3-L612M allele (labelled δ* and colored in brown), incorporates high loads of rNMPs in both nascent leading and lagging strands. Pol ε would frequently hand over to Pol δ* at the nascent leading strand (labelled ε/δ*). Processing of rNMPs by Top1 in absence of RNase H2, in both nascent DNA strands, would induce single-strand breaks or DSBs. Other details are as in panels a–c
Paper: RNases H1 and H2: guardians of the stability of the nuclear genome when supply of dNTPs is limiting for DNA synthesis. Susana M. Cerritelli, et al. Curr Genet. ;66(6):1073-1084. PMC8541835, F1
Pathway figure: RNases H1 and H2: guardians of the stability of the nuclear genome when supply of dNTPs is limiting for DNA synthesis
